sidnocarb
Rattus norvegicus, Comparative Toxicogenomics Database, MeSH C009257

Sidnocarb results in increased expression of mRNA:
- Penk, Tac1 (PMID 12105094)
